Reaction: 6-tuliposide A = D-glucose + tulipalin A
Mass and charge balanced.

The same reaction in each source database:
- KEGG: 6-Tuliposide A <=> Tulipalin A + D-Glucose
- MetaCyc: 6-tuliposide A = tulipalin A + D-glucopyranose
- Rhea: 6-tuliposide A = tulipalin A + D-glucose
- ModelSEED: 6-Tuliposide A = D-Glucose + Tulipalin A

Names: 6-tuliposide-A D-glucose-lyase (tulipalin-A-forming); 6-tuliposide-A D-glucose-lyase (tulipalin A forming); tuliposide A-converting enzyme
EC numbers: 4.2.99.22 (tuliposide A-converting enzyme)
Source identifiers: KEGG R10494, MetaCyc RXN-14343, Rhea 36071, ModelSEED rxn40279
MetaNetX MNXR113830
